MNXR130121: reaction in the MetaNetX namespace

Reaction: CMP-N-glycoloyl-beta-neuraminate (MNXM1104124) [side 1] = CMP-N-glycoloyl-beta-neuraminate (MNXM1104124) [side 2]
Mass and charge balanced. Transport between compartments.

The same reaction in each source database:
- SABIO-RK 10881: CMP-N-glycoloylneuraminate [inside] <=> CMP-N-glycoloylneuraminate [outside]
